The roles of HP1 for BRCA1 function and the choice between HR and NHEJ repair
HP1 promotes tumor suppressor BRCA1 functions during the DNA damage response. Young-Ho Lee, et al. Nucleic Acids Res. 2013 Jun;41(11):5784-5798. PMC3675466, F8

The roles of HP1 for BRCA1 function and the choice between HR and NHEJ repair. HP1 is a chromatin-associated protein, but the distribution of HP1 on chromatin is not even. Irradiation partially removes HP1 from chromatin, but the remaining HP1 molecules have active roles in recruiting BRCA1 to the damaged DNA sites. HP1 facilitates BRCA1 recruitment to chromatin after DNA damage, thereby activating G2/M cell cycle arrest and error-free HR repair. However, if the chromatin is HP1- or BRCA1-deficient, 53BP1 should be recruited resulting in error-prone NHEJ repair of the DNA damage. The loss of both the G2/M checkpoint control and HR repair pathway may increase the likelihood of apoptosis.

Candidate Homo sapiens genes, from OCR of the figure and alias matching: DEFA1, CBX5, DEFA1B, BRCA1, TP53BP1, WARS1
